Data on one enzyme class from the literature (BRENDA)
Reaction: dihydrocoumarin + H2O = melilotate

Natural substrates and products:
- 3,4-dihydrocoumarin + H2O -> ? (coumarin is converted to dihydrocoumarin by hydrogenation); Melilotus albus [Kosuge 1962]
- 3,4-dihydrocoumarin + H2O -> ? (key enzyme in the metabolism in the degradation of fluorene. The product could be a substrate for a beta oxidation cycle, to give salicylate); Arthrobacter sp., Arthrobacter sp. F101 [Casellas 1997]
- 3,4-dihydrocoumarin + H2O -> melilotate (the enzyme is specific for 3,4-dihydrocoumarin); Geobacillus sp., Geobacillus sp. G27 [Giedraityte 2012]
- dihydrocoumarin + H2O -> 3-(2-hydroxyphenyl)propionic acid (product: trivial name melilotate); Acinetobacter calcoaceticus, Acinetobacter calcoaceticus F46 [Kataoka 2000, Kataoka 2002]
- dihydrocoumarin + H2O -> melilotate; Acinetobacter calcoaceticus, Acinetobacter calcoaceticus F46 [Honda 2002, Honda 2003]
- peracetic acid -> acetic acid + H2O (peracetic acid is likely a natural substrate in vivo, enzyme may play a role in oxidative stress defense system); Acinetobacter calcoaceticus [Honda 2003]

Substrates and products:
- no hydrolysis with gamma-butyrolactone as substrate; Melilotus albus [Kosuge 1962]
- 2-chloro-5,5-dimethyl-1,3-cyclohexanedimedon + Br- + acetic acid + H2O2 -> 2-chloro-2-bromo-5,5-dimethyl-1,3-cyclohexanedimedon + acetic acid + H2O; Acinetobacter calcoaceticus, Acinetobacter calcoaceticus F46 [Kataoka 2000]
- 2-chloro-5,5-dimethyl-1,3-cyclohexanedimedon + Br- + peracetic acid -> 2-chloro-2-bromo-5,5-dimethyl-1,3-cyclohexanedimedon + acetic acid + H2O; Acinetobacter calcoaceticus, Acinetobacter calcoaceticus F46 [Honda 2003, Kataoka 2002]
- 2-coumaranone -> ? (low activity); Geobacillus sp., Geobacillus sp. G27 [Giedraityte 2012]
- 3,4-dihydrocoumarin + H2O -> 3-(2-hydroxyphenyl)propionic acid; Medicago sativa, Melilotus officinalis, Trifolium pratense, Anthoxanthum occidentale, Anthoxanthum occidentale Buckl., Arthrobacter sp., Arthrobacter sp. F101, Acinetobacter calcoaceticus, Acinetobacter calcoaceticus F46 [Kosuge 1962, Casellas 1997, Kataoka 2000, Honda 2003, Kataoka 2002]
- 3,4-dihydrocoumarin + H2O -> 3-(2-hydroxyphenyl)propionic acid (60% of the activity compared to 7-hydroxydihydrocoumarin); Melilotus albus [Kosuge 1962]
- 3,4-dihydrocoumarin + H2O -> 3-(2-hydroxyphenyl)propionic acid (product: trivial name melilotate); Acinetobacter calcoaceticus, Acinetobacter calcoaceticus F45 [Honda 2002]
- 3H-benzofuran-2-one + H2O -> 2-hydroxyphenylacetic acid (16% of the activity compared to 7-hydroxydihydrocoumarin); Melilotus albus [Kosuge 1962]
- 5-hydroxy-3H-benzofuran-2-one + H2O -> homogentisic acid (82% of the activity compared to 7-hydroxydihydrocoumarin); Melilotus albus [Kosuge 1962]
- 6,7-dihydroxydihydrocoumarin + H2O -> 3-(2,3,6-trihydroxyphenyl)propionic acid (6% of the activity compared to 7-hydroxydihydrocoumarin); Melilotus albus [Kosuge 1962]
- 6,7-dihydroxydihydrocoumarin + H2O -> 3-(2,3,6-trihydroxyphenyl)propionic acid (i.e. escelutin); Melilotus albus [Kosuge 1962]
- 7,8-dihydroxydihydrocoumarin + H2O -> 3-(3,4,6-trihydroxyphenyl)propionic acid (8% of the activity compared to 7-hydroxydihydrocoumarin); Melilotus albus [Kosuge 1962]
- 7-hydroxy-6-methoxydihydrocoumarin + H2O -> 3-(2,3-dihydroxy-3-methoxyphenyl)propionic acid (43% of the activity compared to 7-hydroxydihydrocoumarin); Melilotus albus [Kosuge 1962]
- 7-hydroxydihydrocoumarin + H2O -> ? (most rapidly hydrolyzed); Melilotus albus [Kosuge 1962]
- delta-D-gluconolactone + H2O -> D-gluconate (0.8% of the activity compared to 7-hydroxydihydrocoumarin); Melilotus albus [Kosuge 1962]
- delta-valerolactone + H2O -> 5-hydroxypentanoate (0.3% of the activity compared to 7-hydroxydihydrocoumarin); Melilotus albus [Kosuge 1962]
- dimethyl-(R)-methylsuccinate + H2O -> (R)-methylsuccinate + methanol (20.7% of activity with methyl-DL-beta-acetylthioisobutyrate); Acinetobacter calcoaceticus, Acinetobacter calcoaceticus F45 [Honda 2002]
- DL-beta-acetylthioisobutyrate methyl ester + H2O -> D-beta-acetylthioisobutyrate + methanol (stereospecific hydrolysis); Acinetobacter calcoaceticus, Acinetobacter calcoaceticus F46 [Honda 2003]
- DL-beta-acetylthioisobutyrate methyl ester + H2O -> D-beta-acetylthioisobutyrate + methanol (stereospecific hydrolysis, 3.8% of activity with 3,4-dihydrocoumarin; product: 99% enatiomeric excess); Acinetobacter calcoaceticus, Acinetobacter calcoaceticus F46 [Kataoka 2000]
- DL-beta-acetylthioisobutyrate methyl ester + H2O -> D-beta-acetylthioisobutyrate + methanol (stereospecific hydrolysis; product: 99% enatiomeric excess); Acinetobacter calcoaceticus, Acinetobacter calcoaceticus F46 [Kataoka 2002]
- DL-methyl-2-chloropropionate + H2O -> 2-chloropropionate + methanol (1.6% of activity with methyl-DL-beta-acetylthioisobutyrate); Acinetobacter calcoaceticus, Acinetobacter calcoaceticus F45 [Honda 2002]
- gentisic acid gamma-lactone -> ? (low activity); Geobacillus sp., Geobacillus sp. G27 [Giedraityte 2012]
- methyl cetraxate hydrochloride + H2O -> cetraxate hydrochloride + methanol; Acinetobacter calcoaceticus, Acinetobacter calcoaceticus F46 [Honda 2002, Kataoka 2002]
- methyl-(R)-3-bromo-2-methylpropionate + H2O -> (R)-3-bromomethylpropionate + methanol (3.5% of activity with methyl-DL-beta-acetylthioisobutyrate); Acinetobacter calcoaceticus, Acinetobacter calcoaceticus F45 [Honda 2002]
- methyl-3(4-hydroxyphenyl)-propionate + H2O -> 3-(4-hydroxyphenyl)-propionate + methanol (18.5% of activity with methyl-DL-beta-acetylthioisobutyrate); Acinetobacter calcoaceticus [Honda 2002]
- methyl-DL-beta-acetylthioisobutyrate + H2O -> D-beta-acetylthioisobutyrate + methanol (stereospecific hydrolysis); Acinetobacter calcoaceticus, Acinetobacter calcoaceticus F45 [Honda 2002]

Inhibitors (-):
- CaCl2 (no effect at a concentration of 3.3 mM); Melilotus albus [Kosuge 1962]
- CoCl2 (23% inhibition at a concentration of 1.6 mM); Melilotus albus [Kosuge 1962]
- CuSO4 (100% inhibition at a concentration of 3.3 mM); Melilotus albus [Kosuge 1962]
- delta-D-gluconolactone (no effect at a concentration of 3.3 mM); Melilotus albus [Kosuge 1962]
- diisopropyl fluorophosphate (1 mM, complete inhibition); Acinetobacter calcoaceticus [Kataoka 2000]
- HgCl2 (1 mM, complete inhibition); Acinetobacter calcoaceticus [Kataoka 2000]
- iodoacetamide (no effect at a concentration of 3.3 mM); Melilotus albus [Kosuge 1962]
- MgCl2 (no effect at a concentration of 3.3 mM); Melilotus albus [Kosuge 1962]
- MnCl2 (no effect at a concentration of 3.3 mM); Melilotus albus [Kosuge 1962]
- NaF (20% inhibition at a concentration of 3.3 mM); Melilotus albus [Kosuge 1962]
- NiCl2 (54% inhibition at a concentration of 3.3 mM); Melilotus albus [Kosuge 1962]
- phenylmethanesulfonyl fluoride (1 mM, 54% inhibition); Acinetobacter calcoaceticus [Kataoka 2000]
- ZnCl2 (85% inhibition at a concentration of 3.3 mM); Melilotus albus [Kosuge 1962]

KM:
- 0.24 mM for dihydrocoumarin; Melilotus albus [Kosuge 1962]
- 0.39 mM for peracetic acid (30°C, pH 5.0); Acinetobacter calcoaceticus [Honda 2003]
- 0.66 mM for gentisic acid gamma-lactone (pH 7.0, 60°C); Geobacillus sp. [Giedraityte 2012]
- 0.8 mM for 3,4-dihydrocoumarin (30°C, pH 7.0); Acinetobacter calcoaceticus [Honda 2003]
- 0.81 mM for 2-coumaranone (pH 7.0, 60°C); Geobacillus sp. [Giedraityte 2012]
- 0.81 mM for 3,4-dihydroxycoumarin (30°C, pH 7.0); Acinetobacter calcoaceticus [Kataoka 2000]
- 0.996 mM for 3,4-dihydrocoumarin (pH 7.0, 60°C); Geobacillus sp. [Giedraityte 2012]
- 2.54 mM for methyl-3-(4-hydroxyphenyl)-propionate (pH 7.0); Acinetobacter calcoaceticus [Honda 2002]
- 25.9 mM for DL-beta-acetylthioisobutyrate methyl ester; Acinetobacter calcoaceticus [Kataoka 2002]
- 25.9 mM for DL-beta-acetylthioisobutyrate methyl ester (30°C, pH 7.0); Acinetobacter calcoaceticus [Kataoka 2000, Honda 2003]
- 25.9 mM for methyl-DL-beta-acetylthioisobutyrate (pH 7.0); Acinetobacter calcoaceticus [Honda 2002]
- 54.1 mM for dimethyl-(R)-methylsuccinate (pH 7.0); Acinetobacter calcoaceticus [Honda 2002]
- 6.88 mM for methyl cetraxate hydrochloride; Acinetobacter calcoaceticus [Kataoka 2002]
- 6.88 mM for methyl cetraxate hydrochloride (pH 7.0); Acinetobacter calcoaceticus [Honda 2002]

kcat:
- 1670 s-1 for dihydrocoumarin; Melilotus albus [Kosuge 1962]

Specific activity:
- 116 µmol/min/mg (3,4-dihydrocoumarin hydrolysis, recombinant enzyme); Acinetobacter calcoaceticus [Honda 2003]
- 14.3 µmol/min/mg (monochlordimedonbrominating activity, recombinant enzyme); Acinetobacter calcoaceticus [Honda 2003]
- 15.8 µmol/min/mg (purified enzyme, pH 7.0, 60°C); Geobacillus sp. [Giedraityte 2012]
- 1500 µmol/min/mg (3,4-dihydrocoumarin hydrolysis); Acinetobacter calcoaceticus [Kataoka 2000]
- 1636 µmol/min/mg (dihydrocoumarin as substrate, after a 4-step purification); Melilotus albus [Kosuge 1962]
- 199 µmol/min/mg (bromination of 2-chloro-5,5-dimethyl-1,3-cyclohexanedimedon); Acinetobacter calcoaceticus [Kataoka 2000]
- 99.5 µmol/min/mg (from fluorene-induced cells); Arthrobacter sp. [Casellas 1997]

Expression:
- up-regulated (the enzyme is induced by growth on 1-naphthol, although not by growth on D-glucose, benzoic acid, or succinate); Geobacillus sp. [Giedraityte 2012]

Source tissue:
- cell culture (growth culture medium containing peptone and with the addition of sodium succinate, benzoic acid or 1-naphthol as the supplementary sole carbon source for induction of lactone-hydrolyzing enzyme activity); Geobacillus sp. [Giedraityte 2012]
- root (22 micromole/min activity per g fresh weight); Melilotus albus [Kosuge 1962]
- seedling; Melilotus albus [Kosuge 1962]
- shoot (64 micromole/min activity per g fresh weight); Melilotus albus [Kosuge 1962]

Subunits:
- dimer (2 * 30000, SDS-PAGE); Acinetobacter calcoaceticus, Geobacillus sp. [Kataoka 2000, Giedraityte 2012]

Molecular weight:
- 30000 Da (2 * 30000, SDS-PAGE); Acinetobacter calcoaceticus, Geobacillus sp. [Kataoka 2000, Giedraityte 2012]
- 56000 Da (gel filtration); Acinetobacter calcoaceticus [Kataoka 2000]
- 70000 Da (gel filtration); Geobacillus sp. [Giedraityte 2012]
- 75000 Da (gel filtration); Acinetobacter calcoaceticus [Kataoka 2000]

pH optimum:
- 7; Geobacillus sp. [Giedraityte 2012]
- 7-8; Acinetobacter calcoaceticus [Kataoka 2000]
- 7.8-8.2; Melilotus albus [Kosuge 1962]

pH range:
- 4-10.5 (approx. 50% of maximal activity at pH 5.0, approx. 40% of maximal activity at pH 10.0); Acinetobacter calcoaceticus [Kataoka 2000]
- 5.5-9 (activity range, high activity at pH 6.0-8.0, profile overview); Geobacillus sp. [Giedraityte 2012]
- 7-9 (pH 7: 70% of the maximal activity, pH 9: 40% of the maximal activity); Melilotus albus [Kosuge 1962]

Temperature optimum:
- 30 °C; Acinetobacter calcoaceticus [Kataoka 2000]
- 60 °C; Geobacillus sp. [Giedraityte 2012]

Temperature range:
- 20-60 °C (approx. 90% of maximal activity at 20°C, approx. 40% of maximal activity at 60°C); Acinetobacter calcoaceticus [Kataoka 2000]
- 30-80 °C (activity range, high activity at 50-65°C, profile overview); Geobacillus sp. [Giedraityte 2012]

pH stability:
- 5.8-9 (no loss of activity after 2 h in buffers at 0°C); Melilotus albus [Kosuge 1962]

Thermal stability:
- 55 °C (stable to heating for 10 min); Melilotus albus [Kosuge 1962]
- 60 °C (after heating for 10 min, 40% loss of activity); Melilotus albus [Kosuge 1962]
- 60 °C (purified native enzyme, fully stable for 20 min, half-life is 55 min, inactivation after 75 min); Geobacillus sp. [Giedraityte 2012]
- 80 °C (no loss of activity after 30 min below 75°C, 31% loss of activity after 30 min at 80°C); Acinetobacter calcoaceticus [Kataoka 2000]

Storage:
- -10°C, acetone powder from seedlings, over 6 months, less than 10% loss of activity; Melilotus albus [Kosuge 1962]
- -10°C, at pH 7, preparations containing more than 5 mg per ml of protein, 12 months, less than 10% loss of activity; Melilotus albus [Kosuge 1962]

Cloning:
- expression in Escherichia coli; Acinetobacter calcoaceticus [Honda 2002, Honda 2003, Kataoka 2002]

Purification:
- 89fold; Melilotus albus [Kosuge 1962]
- ammonium sulfate, DEAE-Sephacel, Phenyl-Superose, Superdex 200; Acinetobacter calcoaceticus [Kataoka 2000]
- native enzyme from strain G27 186fold to homogeneity by ammonium sulfate fractionation, anion exchange chromatography, and gel filtration; Geobacillus sp. [Giedraityte 2012]

Enzyme: EC 3.1.1.35: dihydrocoumarin hydrolase.
Class: Hydrolases > Acting on ester bonds > Carboxylic-ester hydrolases
Synonyms: 3,4-dihydrocoumarin hydrolase, DCH
BRENDA pathways: Entner Doudoroff pathway
KEGG pathways: Biosynthesis of secondary metabolites; Microbial metabolism in diverse environments; Pentose phosphate pathway; Polycyclic aromatic hydrocarbon degradation
MetaCyc pathways: Entner-Doudoroff pathway II (non-phosphorylative); Entner-Doudoroff pathway III (semi-phosphorylative); L-ascorbate biosynthesis VIII (engineered pathway); coumarin metabolism (to melilotic acid); glucose and glucose-1-phosphate degradation; glucose degradation (oxidative); sorbitol biosynthesis II
Protein:
- Acinetobacter calcoaceticus, Acinetobacter calcoaceticus F45, Acinetobacter calcoaceticus F46 [Honda 2002, Kataoka 2000, Kataoka 2002]
- Buckl.; Anthoxanthum occidentale, Anthoxanthum occidentale Buckl. [Kosuge 1962]
- Desr., white sweet clover; Melilotus albus [Kosuge 1962]
- F101; Arthrobacter sp., Arthrobacter sp. F101 [Casellas 1997]
- L., alfalfa; Medicago sativa [Kosuge 1962]
- L., red clover; Trifolium pratense [Kosuge 1962]
- Lam., yellow sweet clover; Melilotus officinalis [Kosuge 1962]
- barley; no activity in Hordeum vulgare [Kosuge 1962]
- isolated as a 1-naphthol assimilating microorganism; Geobacillus sp., Geobacillus sp. G27 [Giedraityte 2012]
- dch (Q83WC8); Acinetobacter calcoaceticus, Acinetobacter calcoaceticus F46 [Honda 2003]
Names used:
- 3,4-dihydrocoumarin hydrolase; Arthrobacter sp., Acinetobacter calcoaceticus, Geobacillus sp. [Casellas 1997, Honda 2002, Honda 2003, Giedraityte 2012]
- DCH; Acinetobacter calcoaceticus [Honda 2003]

References:
[Kosuge 1962] Kosuge, T.; Conn, E. The metabolism of aromatic compounds in higher plants (1962), J. Biol. Chem., 237, 1653-1656.
[Casellas 1997] Casellas, M.; Grifoll, M.; Bayona, J.M.; Solanas, A.M. New metabolites in the degradation of fluorene by Arthrobacter sp. strain F101 (1997), Appl. Environ. Microbiol., 63, 819-826.
[Honda 2002] Honda, K.; Kataoka, M.; Shimizu, S. Enzymatic preparation of D-beta-acetylthioisobutyric acid and cetraxate hydrochloride using a stereo-and/or regioselective hydrolase, 3,4-dihydrocoumarin hydrolase from Acinetobacter calcoaceticus (2002), Appl. Microbiol. Biotechnol., 60, 288-292.
[Kataoka 2000] Kataoka, M.; Honda, K.; Shimizu, S. 3,4-Dihydrocoumarin hydrolase with haloperoxidase activity from Acinetobacter calcoaceticus F46 (2000), Eur. J. Biochem., 267, 3-10.
[Honda 2003] Honda, K.; Kataoka, M.; Sakuradani, E.; Shimizu, S. Role of Acinetobacter calcoaceticus 3,4-dihydrocoumarin hydrolase in oxidative stress defence against peroxoacids (2003), Eur. J. Biochem., 270, 486-494.
[Kataoka 2002] Kataoka, M.; Honda, K.; Shimizu, S. A novel dihydrocoumarin hydrolase from Acinetobacter calcoaceticus: application to the production of useful compounds (2002), J. Mol. Catal. B, 19-20, 231-235.
[Giedraityte 2012] Giedraityte, G.; Kalediene, L. 3,4-Dihydrocoumarin hydrolase from thermophilic Geobacillus sp. strain (2012), Rom. Biotechnol. Lett., 17, 7104-7113.